A drug

## Properties
* Formula: C15H24N4O6. 2HCl
* Exact mass: 428.1229
* Mol weight: 429.29

## Efficacy
* Antiviral, RNA polymerase inhibitor

## Targets
* HCV NS5B polymerase

## Pathways of the targets
* Viral genome structure (ko03230)
* Viral replication (ko03240)
* Hepatitis C (ko05160)

## Class
* Antiviral
* DG01440  Arabinofuranosyl type antiviral

This drug is Valopicitabine dihydrochloride (USAN).
KEGG drug D09028

## Classification
* Drug groups > Antiviral > DG01440  Arabinofuranosyl type antiviral
* Antimicrobials > Antivirals > Genome replication inhibitor > HCV NS5A/NS5B inhibitor

## Comment
* Treatment of chronic hepatitis C

## Cross-references
* CAS: 640725-71-9
* PubChem: 96025711
* LigandBox: D09028
